Pathway figure: Elucidation of Essential and Nonessential Genes in the Haemophilus influenzae Rd Cell Wall Biosynthetic Pathway by Targeted Gene Disruption
Paper: Elucidation of Essential and Nonessential Genes in the Haemophilus influenzae Rd Cell Wall Biosynthetic Pathway by Targeted Gene Disruption. Catherine M. Trepod, et al. Antimicrob Agents Chemother. 2005 Feb;49(2):824-826. PMC547210, F1
Text mining of the figure suggests these Homo sapiens genes: NAGA, CAVIN4, TRIM54

Caption: The H. influenzae cell wall biosynthetic pathway. Essential enzymes are underlined and in bold. Nonessential enzymes are indicated by asterisks.
